MNXR158995: Transport of IleSerArg, Extracellular

Reaction: PMF [side 1] + Isolecyl-Seryl-Arginine [side 1] = PMF [side 2] + Isolecyl-Seryl-Arginine [side 2]
Mass and charge balanced. Transport between compartments.
Compounds:
- PMF (MNXM01; mnx:PMF), H, charge 1, SMILES [H+]
- Isolecyl-Seryl-Arginine (MNXM744760; biggM:ileserarg), C15H31N6O5, charge 1, SMILES CCC(C)[C@@H](N)C(=O)N[C@@H](CO)C(=O)N[C@H](CCCNC(N)=[NH2+])C(=O)O

The same reaction in each source database:
- BiGG ILESERARGt (Transport of IleSerArg, Extracellular): H+ [cytosol] + Isolecyl-Seryl-Arginine [cytosol] = H+ [extracellular] + Isolecyl-Seryl-Arginine [extracellular]
- VMH ILESERARGt: h [extracellular] + Isolecyl-Seryl-Arginine [extracellular] => h [cytosol] + Isolecyl-Seryl-Arginine [cytosol]
